(2R)-2-O-(6-phospho-alpha-D-mannosyl)-glycerate + H2O = alpha-D-mannose 6-phosphate + (R)-glycerate
Rhea reaction RHEA:27866

Left side:
- (2R)-2-O-(6-phospho-alpha-D-mannosyl)-glycerate [2-O-(6-phospho-α-D-mannosyl)-D-glycerate]: CHEBI:60331; formula C9H14O12P, charge -3; SMILES O=C([O-])[C@@H](CO)O[C@H]1O[C@H](COP(=O)([O-])[O-])[C@@H](O)[C@H](O)[C@@H]1O
- H2O [water]: CHEBI:15377; formula H2O, charge 0; SMILES O
Right side:
- alpha-D-mannose 6-phosphate [α-D-mannose 6-phosphate(2−)]: CHEBI:60332; formula C6H11O9P, charge -2; SMILES O=P([O-])([O-])OC[C@H]1O[C@H](O)[C@@H](O)[C@@H](O)[C@@H]1O
- (R)-glycerate [D-glycerate]: CHEBI:16659; formula C3H5O4, charge -1; SMILES O=C([O-])[C@H](O)CO
Reaction SMILES (left to right): O=C([O-])[C@@H](CO)O[C@H]1O[C@H](COP(=O)([O-])[O-])[C@@H](O)[C@H](O)[C@@H]1O.[H]O[H]>>O=P([O-])([O-])OC[C@H]1O[C@H](O)[C@@H](O)[C@@H](O)[C@@H]1O.O=C([O-])[C@H](O)CO
Status: approved, chemically balanced.
Cross-references: EcoCyc RXN0-5216; MetaCyc RXN0-5216

Enzymes curated in Swiss-Prot (2 proteins, 2 organisms):
- Escherichia coli (strain K12): mngB, Mannosylglycerate hydrolase (P54746; experimental; PMID:14645248)
- Halalkalibacterium halodurans (strain ATCC BAA-125 / DSM 18197 / FERM 7344 / JCM 9153 / C-125) (Bacillus halodurans): mngB, Putative mannosylglycerate hydrolase (Q9KER1; by similarity)

Literature: PMID:14645248
